# CEBPG
Type: protein
Organism: Homo sapiens
Identifier: P53567
Protein name: CCAAT/enhancer-binding protein gamma

Curated causal relations that act on it:
- CEBPE (CCAAT/enhancer-binding protein epsilon) up-regulates the activity of CEBPG by binding.
  Evidence (PMID 15588942; Homo sapiens, HEK-293 cell): C/EBP-epsilon interacts with C/EBP-gamma through the leucine-zipper containing domain. C/EBP-epsilon and C/EBP-gamma synergistically activate transcription of lactoferrin promoter